A drug

Properties
Formula: C40H56N3O4S
Exact mass: 674.3992
Mol weight: 674.96

Efficacy
Hepatoprotectants, Sodium-bile acid cotransporter inhibitor

Pathways of the targets
Bile secretion (hsa04976)

The drug described above: Maralixibat (USAN)
KEGG drug D10951

Classification
Target-based classification of drugs > Transporters > Solute carrier family > SLC10 > SLC10A

Comment
Treatment of cholestatic liver diseases
Chemical structure group: DG02832
Product (DG02832): D10952<JP/US>

Cross-references
CAS: 716313-53-0
PubChem: 342581803
